Relations of Homo sapiens N-(3-ammoniopropyl)-4-ammoniobutanal in HumanCyc, through Pathway Commons
Pathway Commons derived these pairs by rule from the database's reactions. Any PMIDs belong to those reactions, and may not test the pair.

N-(3-ammoniopropyl)-4-ammoniobutanal is produced from spermine(4+).
N-(3-ammoniopropyl)-4-ammoniobutanal is used to produce 1-(3-aminopropyl)pyrrolinium.